BCL9
Organism: Homo sapiens
Identifier: O00512
Protein name: B-cell CLL/lymphoma 9 protein

Regulation collected from pathway and interaction resources:
PYGO1 (Pygopus homolog 1) activates BCL9 [BioGRID, Cui2007, HINT, HPRD, IntAct, Lit-BM-17, Wang; PMID 14612447, 18498752, 11955446]
ATM (Serine-protein kinase ATM) acts on BCL9 [SPIKE; PMID 17525332]
CDK1 (Cyclin-dependent kinase 1) acts on BCL9 [PhosphoSite; PMID 30217955]
AR (Androgen receptor) regulates transcription of BCL9 [HTRIdb; PMID 20610535]
ESR1 (Estrogen receptor) induces transcription of BCL9 [DoRothEA-A, HTRI, HTRIdb, PAZAR, DoRothEA confidence A; PMID 19376833]
ESR2 (Estrogen receptor beta) induces transcription of BCL9 [HTRI, HTRIdb, ReMap, DoRothEA confidence B; PMID 19376833]
FOXP3 (Forkhead box protein P3) regulates transcription of BCL9 [HTRIdb; PMID 20554955]
PAX6 (Paired box protein Pax-6) induces transcription of BCL9 [Pavlidis2021; PMID 25184676]
hsa-miR-122a;hsa-miR-122 targets the mRNA of BCL9 [miRTarBase; PMID 35229987]
hsa-miR-140-3p targets the mRNA of BCL9 [miRTarBase; PMID 33838016]
hsa-miR-30a-5p targets the mRNA of BCL9 [miRTarBase; PMID 24599134]
hsa-miR-30b-5p targets the mRNA of BCL9 [miRTarBase; PMID 24599134]
hsa-miR-30c targets the mRNA of BCL9 [miRTarBase; PMID 24599134]
hsa-miR-30c-2* targets the mRNA of BCL9 [miRTarBase; PMID 22024689]
hsa-miR-30d-5p targets the mRNA of BCL9 [miRTarBase; PMID 24599134]
Phosphorylation at Thr172 by CDK1 [PhosphoSite]
Binding partners, no direction known: BCL9 [HINT, NetPath; PMID 18498752, 11955446]; CDC73 [HINT, SPIKE; PMID 16630820, 17113272, 17145710]; EPS8 [Cui2007, Wang]; PYGO2 [BioGRID, HINT, HPRD, IntAct, SPIKE; PMID 17113272, 11955446, 14612447, 21399610]

Intercellular roles and location: intracellular
NetPath pathways: Wnt
SignaLink pathways: WNT